Organism: Escherichia coli K-12 MG1655
General function: cell separation after cytokinesis

## Gene Ontology
Function: autolysis; cell separation after cytokinesis; plasma membrane

Protein: Uncharacterized lipoprotein YgeR (ygeR, b2865, UniProt Q46798)